OptFlux repository model iFF708: Arginine metabolism
Organism: an organism that the file does not name
20 reactions.

reaction | equation | compartment | EC | gene rule | PMID
Probable glutamyl-tRNA(Gln) amidotransferase subunit A, mitochondrial | 4-guanidinobutanamide → 4-guanidinobutanoate + NH3 | cytosol | - | - | -
Carbamoyl-phosphate synthase arginine-specific large chain | L-glutamine + 2 ATP + CO2 → carbamoyl phosphate + 2 ADP + L-glutamate + phosphate | cytosol | - | - | -
Ornithine carbamoyltransferase | carbamoyl phosphate + L-ornithine → L-citrulline + phosphate | cytosol | - | - | -
Argininosuccinate synthase | L-aspartate + L-citrulline + ATP ⇌ diphosphate + AMP + N-(L-arginino)succinate | cytosol | - | - | -
Argininosuccinate lyase | N-(L-arginino)succinate ⇌ fumarate + L-arginine | cytosol | - | - | -
Arginase | L-arginine → urea + L-ornithine | cytosol | - | - | -
Ornithine decarboxylase | L-ornithine → putrescine + CO2 | cytosol | - | - | -
Spermidine synthase | S-adenosyl-L-methionine + putrescine → spermidine + 5'-S-methyl-5'-thioadenosine | cytosol | - | - | -
Spermine synthase | S-adenosylmethioninamine + spermidine → spermine + 5'-S-methyl-5'-thioadenosine | cytosol | - | - | -
Deoxyhypusine synthase | ubiquinone-9 [mitochondria] + spermidine [cytosol] → ubiquinols [mitochondria] + trimethylenediamine [cytosol] | several | - | - | -
Ornithine aminotransferase | 2-oxoglutarate + L-ornithine → L-glutamate + L-glutamate 5-semialdehyde | cytosol | - | - | -
Amino-acid acetyltransferase | acetyl-CoA + glutamate → CoA + N-acetyl-L-glutamate | mitochondria | - | - | -
Acetylglutamate kinase | ATP + N-acetyl-L-glutamate → ADP + N-acetyl-L-gamma-glutamyl phosphate | mitochondria | - | - | -
N-acetyl-gamma-glutamyl-phosphate reductase | NADPH + N-acetyl-L-gamma-glutamyl phosphate → NADP(+) + phosphate + N-acetyl-L-glutamate 5-semialdehyde | mitochondria | - | - | -
Acetylornithine aminotransferase, mitochondrial | glutamate + N-acetyl-L-glutamate 5-semialdehyde → N2-acetyl-L-ornithine + 2-oxoglutarate | mitochondria | - | - | -
Glutamate N-acetyltransferase | N2-acetyl-L-ornithine + glutamate → N-acetyl-L-glutamate + L-ornithine | mitochondria | - | - | -
S-adenosylmethionine decarboxylase proenzyme | S-adenosyl-L-methionine ⇌ S-adenosylmethioninamine + CO2 | cytosol | - | - | -
Glutamine-dependent carbamoyl-phosphate synthase | L-glutamine + 2 ATP + CO2 → carbamoyl phosphate + 2 ADP + L-glutamate + phosphate | cytosol | - | - | -
L-asparaginase 2 | L-asparagine → L-aspartate + NH3 | cytosol | - | - | -
Probable amidase | 4-guanidinobutanamide → 4-guanidinobutanoate + NH3 | cytosol | - | - | -